Organism: Arabidopsis thaliana
Source: PlantRegMap (part 1 of 2)

Targets (579):
- AT1G01073: ChIP-seq (seedling)
- KCS1 (AT1G01120), 3-ketoacyl-CoA synthase 1: ChIP-seq (seedling)
- MIR165a (AT1G01183), ncRNA: ChIP-seq (seedling)
- AT1G01830, ARM repeat superfamily protein: ChIP-seq (seedling)
- VAD1 (AT1G02120), GRAM domain family protein: ChIP-seq (seedling)
- AT1G02180, ferredoxin-like protein: ChIP-seq (seedling)
- AT1G02190, Fatty acid hydroxylase superfamily: ChIP-seq (seedling)
- AT1G02650, Tetratricopeptide repeat (TPR)-like superfamily protein: ChIP-seq (seedling)
- CSLD5 (AT1G02730), cellulose synthase-like D5: ChIP-seq (seedling)
- AT1G03100, Pentatricopeptide repeat (PPR) superfamily protein: ChIP-seq (seedling)
- POR C (AT1G03630), protochlorophyllide oxidoreductase C: ChIP-seq (seedling)
- SOM (AT1G03790), Zinc finger C-x8-C-x5-C-x3-H type family protein: ChIP-seq (seedling)
- BARD1 (AT1G04020), breast cancer associated RING 1: ChIP-seq (seedling)
- ERS2 (AT1G04310), ethylene response sensor 2: ChIP-seq (seedling)
- CTF18 (AT1G04730), P-loop containing nucleoside triphosphate hydrolases superfamily protein: ChIP-seq (seedling)
- AT1G05370, Sec14p-like phosphatidylinositol transfer family protein: ChIP-seq (seedling)
- LPA19 (AT1G05385), photosystem II 11 kDa protein-like protein: ChIP-seq (seedling)
- OFP12 (AT1G05420), ovate family protein 12: ChIP-seq (seedling)
- AT1G05510, naphthalene 1,2-dioxygenase subunit alpha (DUF1264): ChIP-seq (seedling)
- AT1G05520, Sec23/Sec24 protein transport family protein: ChIP-seq (seedling)
- PMD2 (AT1G06530), Tropomyosin-like protein: ChIP-seq (seedling)
- DRIP1 (AT1G06770), DREB2A-interacting protein 1: ChIP-seq (seedling)
- TRFL7 (AT1G06910), TRF-like 7: ChIP-seq (seedling)
- OBP2 (AT1G07640), Dof-type zinc finger DNA-binding family protein: ChIP-seq (seedling)
- RBOHB (AT1G09090), respiratory burst oxidase-like protein: ChIP-seq (seedling)
- SR30 (AT1G09140), SERINE-ARGININE PROTEIN 30: ChIP-seq (seedling)
- CRT1b (AT1G09210), calreticulin 1b: ChIP-seq (seedling)
- AT1G09740, Adenine nucleotide alpha hydrolases-like superfamily protein: ChIP-seq (seedling)
- AT1G09870, histidine acid phosphatase family protein: ChIP-seq (seedling)
- AT1G10330, Tetratricopeptide repeat (TPR)-like superfamily protein: ChIP-seq (seedling)
- AT1G10657, uncharacterized protein: ChIP-seq (seedling)
- AT1G10730, Clathrin adaptor complexes medium subunit family protein: ChIP-seq (seedling)
- AT1G11220, cotton fiber, putative (DUF761): ChIP-seq (seedling)
- AT1G11440, uncharacterized protein: ChIP-seq (seedling)
- AT1G12300, Tetratricopeptide repeat (TPR)-like superfamily protein: ChIP-seq (seedling)
- AT1G12380, uncharacterized protein: ChIP-seq (seedling)
- AT1G12650, rRNA biogenesis RRP36-like protein: ChIP-seq (seedling)
- AT1G14210, Ribonuclease T2 family protein: ChIP-seq (seedling)
- AT1G14640, SWAP (Suppressor-of-White-APricot)/surp domain-containing protein: ChIP-seq (seedling)
- AT1G15240, phox (PX) domain-containing protein: ChIP-seq (seedling)
- AT1G15970, DNA glycosylase superfamily protein: ChIP-seq (seedling)
- AT1G16080, nuclear protein: ChIP-seq (seedling)
- RH36 (AT1G16280), RNA helicase 36: ChIP-seq (seedling)
- CYCB3;1 (AT1G16330), cyclin b3;1: ChIP-seq (seedling)
- AT1G16640, AP2/B3-like transcriptional factor family protein: ChIP-seq (seedling)
- AT1G17520, Homeodomain-like/winged-helix DNA-binding family protein: ChIP-seq (seedling)
- PEPR2 (AT1G17750), PEP1 receptor 2: ChIP-seq (seedling)
- AT1G18310, glycosyl hydrolase family 81 protein: ChIP-seq (seedling)
- AT1G18320, Mitochondrial import inner membrane translocase subunit Tim17/Tim22/Tim23 family protein: ChIP-seq (seedling)
- AT1G18360, alpha/beta-Hydrolases superfamily protein: ChIP-seq (seedling)
- XXT4 (AT1G18690), Galactosyl transferase GMA12/MNN10 family protein: ChIP-seq (seedling)
- AT1G19835, filament-like protein (DUF869): ChIP-seq (seedling)
- DPMS1 (AT1G20575), Nucleotide-diphospho-sugar transferases superfamily protein: ChIP-seq (seedling)
- AT1G20770, coiled-coil protein: ChIP-seq (seedling)
- SAUL1 (AT1G20780), senescence-associated E3 ubiquitin ligase 1: ChIP-seq (seedling)
- SEC5B (AT1G21170), Exocyst complex component SEC5: ChIP-seq (seedling)
- WAK2 (AT1G21270), wall-associated kinase 2: ChIP-seq (seedling)
- AT1G21530, AMP-dependent synthetase and ligase family protein: ChIP-seq (seedling)
- KNAT6 (AT1G23380), homeobox protein knotted-1-like 6: ChIP-seq (seedling)
- AT1G23830, uncharacterized protein: ChIP-seq (seedling)
- AT1G24130, Transducin/WD40 repeat-like superfamily protein: ChIP-seq (seedling)
- AT1G24220, paired amphipathic helix repeat-containing protein: ChIP-seq (seedling)
- AT1G24580, RING/U-box superfamily protein: ChIP-seq (seedling)
- GRF12 (AT1G26480), general regulatory factor 12: ChIP-seq (seedling)
- AT1G26500, Pentatricopeptide repeat (PPR) superfamily protein: ChIP-seq (seedling)
- AT1G26773, uncharacterized protein: ChIP-seq (seedling)
- AT1G26940, Cyclophilin-like peptidyl-prolyl cis-trans isomerase family protein: ChIP-seq (seedling)
- AT1G27060, Regulator of chromosome condensation (RCC1) family protein: ChIP-seq (seedling)
- AT1G27100, Actin cross-linking protein: ChIP-seq (seedling)
- AT1G27330, Ribosome associated membrane protein RAMP4: ChIP-seq (seedling)
- AT1G28540, uncharacterized protein: ChIP-seq (seedling)
- AT1G29210, tRNA-Glu: ChIP-seq (seedling)
- AT1G29465, uncharacterized protein: ChIP-seq (seedling)
- AT1G29550, Eukaryotic initiation factor 4E protein: ChIP-seq (seedling)
- AT1G29840, alpha/beta-Hydrolases superfamily protein: ChIP-seq (seedling)
- CAB3 (AT1G29910), chlorophyll A/B binding protein 3: ChIP-seq (seedling)
- PDH-E1 BETA (AT1G30120), pyruvate dehydrogenase E1 beta: ChIP-seq (seedling)
- AT1G30515, GATA zinc finger protein: ChIP-seq (seedling)
- AAE14 (AT1G30520), acyl-activating enzyme 14: ChIP-seq (seedling)
- AT1G31220, Formyl transferase: ChIP-seq (seedling)
- AT1G31620, uncharacterized protein: ChIP-seq (seedling)
- AT1G31960, uncharacterized protein: ChIP-seq (seedling)
- AT1G32470, Single hybrid motif superfamily protein: ChIP-seq (seedling)
- MIR400 (AT1G32582), ncRNA: ChIP-seq (seedling)
- MIR829 (AT1G32713), ncRNA: ChIP-seq (seedling)
- UBP11 (AT1G32850), ubiquitin-specific protease 11: ChIP-seq (seedling)
- AT1G33260, Protein kinase superfamily protein: ChIP-seq (seedling)
- AT1G33490, E3 ubiquitin-protein ligase: ChIP-seq (seedling)
- AT1G34420, leucine-rich repeat transmembrane protein kinase family protein: ChIP-seq (seedling)
- AT1G35220, FAM91 carboxy-terminus protein: ChIP-seq (seedling)
- AT1G35340, ATP-dependent protease La (LON) domain protein: ChIP-seq (seedling)
- CYCA1;1 (AT1G44110), Cyclin A1;1: ChIP-seq (seedling)
- AT1G47578, Biotin/lipoate A/B protein ligase family: ChIP-seq (seedling)
- AT1G47980, desiccation-like protein: ChIP-seq (seedling)
- AT1G48120, serine/threonine-protein phosphatase 7 long form-like protein: ChIP-seq (seedling)
- emb2191 (AT1G48175), Cytidine/deoxycytidylate deaminase family protein: ChIP-seq (seedling)
- AT1G48550, Vacuolar protein sorting-associated protein 26: ChIP-seq (seedling)
- ICK5 (AT1G49620), Cyclin-dependent kinase inhibitor family protein: ChIP-seq (seedling)
- AT1G49920, MuDR family transposase: ChIP-seq (seedling)
- AT1G50020, tubulin alpha-6 chain: ChIP-seq (seedling)
- THFS (AT1G50480), 10-formyltetrahydrofolate synthetase: ChIP-seq (seedling)
- AT1G50760, Aminotransferase-like, plant mobile domain family protein: ChIP-seq (seedling)
- DABB1 (AT1G51360), dimeric A/B barrel domainS-protein 1: ChIP-seq (seedling)
- TRO (AT1G51450), TRAUCO: ChIP-seq (seedling)
- AT1G52430, Ubiquitin carboxyl-terminal hydrolase-related protein: ChIP-seq (seedling)
- LEA7 (AT1G52690), Late embryogenesis abundant protein (LEA) family protein: ChIP-seq (seedling)
- GPCR (AT1G52920), G protein coupled receptor: ChIP-seq (seedling)
- AT1G53540, HSP20-like chaperones superfamily protein: ChIP-seq (seedling)
- GLY3 (AT1G53580), glyoxalase II 3: ChIP-seq (seedling)
- AT1G53660, nodulin MtN21 /EamA-like transporter family protein: ChIP-seq (seedling)
- AT1G55140, Ribonuclease III family protein: ChIP-seq (seedling)
- NDF5 (AT1G55370), NDH-dependent cyclic electron flow 5: ChIP-seq (seedling)
- PRA1.G1 (AT1G55640), prenylated RAB acceptor 1.G1: ChIP-seq (seedling)
- HAC4 (AT1G55970), histone acetyltransferase of the CBP family 4: ChIP-seq (seedling)
- SAR1B (AT1G56330), secretion-associated RAS 1B: ChIP-seq (seedling)
- AT1G57980, Nucleotide-sugar transporter family protein: ChIP-seq (seedling)
- AT1G58120, uncharacterized protein: ChIP-seq (seedling)
- AT1G58122: ChIP-seq (seedling)
- BGLU4 (AT1G60090), beta glucosidase 4: ChIP-seq (seedling)
- PUB19 (AT1G60190), ARM repeat superfamily protein: ChIP-seq (seedling)
- AT1G60300, NAC (No Apical Meristem) domain transcriptional regulator superfamily protein: ChIP-seq (seedling)
- AT1G61890, MATE efflux family protein: ChIP-seq (seedling)
- AT1G62045, ankyrin repeat protein: ChIP-seq (seedling)
- RPF2 (AT1G62670), rna processing factor 2: ChIP-seq (seedling)
- AT1G62780, dimethylallyl, adenosine tRNA methylthiotransferase: ChIP-seq (seedling)
- AT1G62914, pentatricopeptide (PPR) repeat-containing protein: ChIP-seq (seedling)
- AT1G63250, DEA(D/H)-box RNA helicase family protein: ChIP-seq (seedling)
- ISPF (AT1G63970), isoprenoid F: ChIP-seq (seedling)
- AT1G64385, uncharacterized protein: ChIP-seq (seedling)
- CYP89A6 (AT1G64940), cytochrome P450, family 87, subfamily A, polypeptide 6: ChIP-seq (seedling)
- AT1G65050, TRAF-like superfamily protein: ChIP-seq (seedling)
- CMPG1 (AT1G66160), CYS, MET, PRO, and GLY protein 1: ChIP-seq (seedling)
- AT1G66510, AAR2 protein family: ChIP-seq (seedling)
- AT1G66660, Protein with RING/U-box and TRAF-like domain: ChIP-seq (seedling)
- AT1G67720, Leucine-rich repeat protein kinase family protein: ChIP-seq (seedling)
- AT1G67910, uncharacterized protein: ChIP-seq (seedling)
- AT1G68340, hypothetical protein (DUF1639): ChIP-seq (seedling)
- AT1G68400, leucine-rich repeat transmembrane protein kinase family protein: ChIP-seq (seedling)
- AT1G68875, uncharacterized protein: ChIP-seq (seedling)
- AT1G69630, F-box/RNI-like superfamily protein: ChIP-seq (seedling)
- CUL3B (AT1G69670), cullin 3B: ChIP-seq (seedling)
- AT1G69680, ran guanine nucleotide release factor, putative (Mog1/PsbP/DUF1795-like photosystem II reaction center PsbP family protein): ChIP-seq (seedling)
- CYCD1;1 (AT1G70210), CYCLIN D1;1: ChIP-seq (seedling)
- PERK13 (AT1G70460), root hair specific 10: ChIP-seq (seedling)
- AOAT2 (AT1G70580), alanine-2-oxoglutarate aminotransferase 2: ChIP-seq (seedling)
- AT1G70820, phosphoglucomutase, putative / glucose phosphomutase: ChIP-seq (seedling)
- DEP (AT1G70910), RING/U-box superfamily protein: ChIP-seq (seedling)
- EBS1 (AT1G71220), EMS-MUTAGENIZED BRI1 SUPPRESSOR 1: ChIP-seq (seedling)
- AT1G71490, Tetratricopeptide repeat (TPR)-like superfamily protein: ChIP-seq (seedling)
- AT1G71500, Rieske (2Fe-2S) domain-containing protein: ChIP-seq (seedling)
- AT1G71760, uncharacterized protein: ChIP-seq (seedling)
- AT1G71780, WD repeat protein: ChIP-seq (seedling)
- SERK1 (AT1G71830), somatic embryogenesis receptor-like kinase 1: ChIP-seq (seedling)
- iqd8 (AT1G72670), IQ-domain 8: ChIP-seq (seedling)
- AT1G73700, MATE efflux family protein: ChIP-seq (seedling)
- ENO1 (AT1G74030), enolase 1: ChIP-seq (seedling)
- AT1G74280, alpha/beta-Hydrolases superfamily protein: ChIP-seq (seedling)
- AT1G74390, Polynucleotidyl transferase, ribonuclease H-like superfamily protein: ChIP-seq (seedling)
- AT1G74820, RmlC-like cupins superfamily protein: ChIP-seq (seedling)
- AT1G74870, RING/U-box superfamily protein: ChIP-seq (seedling)
- OTC (AT1G75330), ornithine carbamoyltransferase: ChIP-seq (seedling)
- SOB3 (AT1G76500), Putative AT-hook DNA-binding family protein: ChIP-seq (seedling)
- LACS9 (AT1G77590), long chain acyl-CoA synthetase 9: ChIP-seq (seedling)
- AT1G79070, SNARE-associated protein-like protein: ChIP-seq (seedling)
- AT1G79540, Pentatricopeptide repeat (PPR) superfamily protein: ChIP-seq (seedling)
- La2 (AT1G79880), RNA recognition motif (RRM)-containing protein: ChIP-seq (seedling)
- AT1G80400, RING/U-box superfamily protein: ChIP-seq (seedling)
- AT1G80700, stress response NST1-like protein: ChIP-seq (seedling)
- AT1G80880, Tetratricopeptide repeat (TPR)-like superfamily protein: ChIP-seq (seedling)
- AT1G80970, XH domain-containing protein: ChIP-seq (seedling)
- APG2 (AT2G01110), Sec-independent periplasmic protein translocase: ChIP-seq (seedling)
- AT2G02660, F-box associated ubiquitination effector family protein: ChIP-seq (seedling)
- AT2G02890, F-box family protein: ChIP-seq (seedling)
- AT2G03550, alpha/beta-Hydrolases superfamily protein: ChIP-seq (seedling)
- AT2G04070, MATE efflux family protein: ChIP-seq (seedling)
- CHR5 (AT2G13370), chromatin remodeling 5: ChIP-seq (seedling)
- AT2G15900, phox domain-containing protein: ChIP-seq (seedling)
- AT2G18465, Chaperone DnaJ-domain superfamily protein: ChIP-seq (seedling)
- AT2G19680, Mitochondrial ATP synthase subunit G protein: ChIP-seq (seedling)
- CLASP (AT2G20190), CLIP-associated protein: ChIP-seq (seedling)
- AT2G20480, uncharacterized protein: ChIP-seq (seedling)
- AT2G20710, Tetratricopeptide repeat (TPR)-like superfamily protein: ChIP-seq (seedling)
- AT2G20790, clathrin adaptor complexes medium subunit family protein: ChIP-seq (seedling)
- AT2G21210, SAUR-like auxin-responsive protein family: ChIP-seq (seedling)
- AT2G21250, NAD(P)-linked oxidoreductase superfamily protein: ChIP-seq (seedling)
- AT2G22120, RING/FYVE/PHD zinc finger superfamily protein: ChIP-seq (seedling)
- AT2G22690, zinc ion binding protein: ChIP-seq (seedling)
- AT2G22795, uncharacterized protein: ChIP-seq (seedling)
- AT2G24510, F-box associated ubiquitination effector family protein: ChIP-seq (seedling)
- AT2G24600, Ankyrin repeat family protein: ChIP-seq (seedling)
- AT2G24620, S-locus glycoprotein family protein: ChIP-seq (seedling)
- AT2G25300, Galactosyltransferase family protein: ChIP-seq (seedling)
- MEF8 (AT2G25580), Tetratricopeptide repeat (TPR)-like superfamily protein: ChIP-seq (seedling)
- AT2G25605, DNA-directed RNA polymerase subunit beta: ChIP-seq (seedling)
- HCS1 (AT2G25710), holocarboxylase synthase 1: ChIP-seq (seedling)
- AT2G26600, Glycosyl hydrolase superfamily protein: ChIP-seq (seedling)
- ATCOAE (AT2G27490), dephospho-CoA kinase family: ChIP-seq (seedling)
- ALB3 (AT2G28800), 63 kDa inner membrane family protein: ChIP-seq (seedling)
- AT2G28940, Protein kinase superfamily protein: ChIP-seq (seedling)
- OFP17 (AT2G30395), ovate family protein 17: ChIP-seq (seedling)
- AT2G31150, ATP binding / ATPase: ChIP-seq (seedling)
- CDT1A (AT2G31270), CDT1-like protein A: ChIP-seq (seedling)
- AT2G31335, uncharacterized protein: ChIP-seq (seedling)
- AT2G31540, GDSL-like Lipase/Acylhydrolase superfamily protein: ChIP-seq (seedling)
- ATX1 (AT2G31650), homolog of anti-oxidant 1: ChIP-seq (seedling)
- UGT74D1 (AT2G31750), UDP-glucosyl transferase 74D1: ChIP-seq (seedling)
- PDIL2-3 (AT2G32920), PDI-like 2-3: ChIP-seq (seedling)
- NIP2;1 (AT2G34390), NOD26-like intrinsic protein 2;1: ChIP-seq (seedling)
- AT2G35140, DCD (Development and Cell Death) domain protein: ChIP-seq (seedling)
- ERF38 (AT2G35700), ERF family protein 38: ChIP-seq (seedling)
- AT2G35820, ureidoglycolate hydrolase: ChIP-seq (seedling)
- YLS9 (AT2G35980), Late embryogenesis abundant (LEA) hydroxyproline-rich glycoprotein family: ChIP-seq (seedling)
- AT2G36690, 2-oxoglutarate (2OG) and Fe(II)-dependent oxygenase superfamily protein: ChIP-seq (seedling)
- AT2G37320, Tetratricopeptide repeat (TPR)-like superfamily protein: ChIP-seq (seedling)
- emb1513 (AT2G37920), copper ion transmembrane transporter: ChIP-seq (seedling)
- AT2G38150, alpha 1,4-glycosyltransferase family protein: ChIP-seq (seedling)
- AT2G38160, uncharacterized protein: ChIP-seq (seedling)
- AT2G38640, LURP-one-like protein (DUF567): ChIP-seq (seedling)
- AT2G41130, basic helix-loop-helix (bHLH) DNA-binding superfamily protein: ChIP-seq (seedling)
- AT2G41312, ncRNA: ChIP-seq (seedling)
- AT2G41470, agamous-like MADS-box protein: ChIP-seq (seedling)
- NTRC (AT2G41680), NADPH-dependent thioredoxin reductase C: ChIP-seq (seedling)
- AT2G42110, uncharacterized protein: ChIP-seq (seedling)
- AT2G42190, rho GTPase-activating gacO-like protein: ChIP-seq (seedling)
- AT2G42230, C-CAP/cofactor C-like domain-containing protein: ChIP-seq (seedling)
- AT2G42240, RNA-binding (RRM/RBD/RNP motifs) family protein: ChIP-seq (seedling)
- AT2G42270, U5 small nuclear ribonucleoprotein helicase: ChIP-seq (seedling)
- AT2G43180, Phosphoenolpyruvate carboxylase family protein: ChIP-seq (seedling)
- AT2G43720, FAM136A-like protein (DUF842): ChIP-seq (seedling)
- HOL2 (AT2G43920), S-adenosyl-L-methionine-dependent methyltransferases superfamily protein: ChIP-seq (seedling)
- COS1 (AT2G44050), 6,7-dimethyl-8-ribityllumazine synthase / DMRL synthase / lumazine synthase / riboflavin synthase: ChIP-seq (seedling)
- RAB6A (AT2G44610), Ras-related small GTP-binding family protein: ChIP-seq (seedling)
- AT2G44630, Galactose oxidase/kelch repeat superfamily protein: ChIP-seq (seedling)
- AT2G44640, TRIGALACTOSYLDIACYLGLYCEROL-like protein: ChIP-seq (seedling)
- CYP704A1 (AT2G44890), cytochrome P450, family 704, subfamily A, polypeptide 1: ChIP-seq (seedling)
- SSE1 (AT2G45690), shrunken seed protein (SSE1): ChIP-seq (seedling)
- AT2G45990, ribosomal RNA small subunit methyltransferase G: ChIP-seq (seedling)
- GC4 (AT2G46180), golgin Putative 4: ChIP-seq (seedling)
- AT2G46190, Mitochondrial glycoprotein family protein: ChIP-seq (seedling)
- AT2G46850, Protein kinase superfamily protein: ChIP-seq (seedling)
- AT2G46915, DUF3754 family protein, putative (DUF3754): ChIP-seq (seedling)
- AT2G47090, zinc ion binding/nucleic acid binding protein: ChIP-seq (seedling)
- NF-YB5 (AT2G47810), nuclear factor Y, subunit B5: ChIP-seq (seedling)
- AT3G01360, plant viral-response family protein (DUF716): ChIP-seq (seedling)
- AT3G02400, SMAD/FHA domain-containing protein: ChIP-seq (seedling)
- AT3G04020, uncharacterized protein: ChIP-seq (seedling)
- SUVR4 (AT3G04380), SET-domain containing protein lysine methyltransferase family protein: ChIP-seq (seedling)
- AT3G05220, Heavy metal transport/detoxification superfamily protein: ChIP-seq (seedling)
- AT3G05320, O-fucosyltransferase family protein: ChIP-seq (seedling)
- AT3G05350, Metallopeptidase M24 family protein: ChIP-seq (seedling)
- AT3G05940, organic solute transporter ostalpha protein (DUF300): ChIP-seq (seedling)
- AT3G06310, Cox19-like CHCH family protein: ChIP-seq (seedling)
- AT3G07150, amino acid-ligase: ChIP-seq (seedling)
- AT3G07260, SMAD/FHA domain-containing protein: ChIP-seq (seedling)
- ADT2 (AT3G07630), arogenate dehydratase 2: ChIP-seq (seedling)
- AT3G07920, Translation initiation factor IF2/IF5: ChIP-seq (seedling)
- AT3G07930, DNA glycosylase superfamily protein: ChIP-seq (seedling)
- PIP5K6 (AT3G07960), Phosphatidylinositol-4-phosphate 5-kinase family protein: ChIP-seq (seedling)
- AT3G08520, Ribosomal protein L41 family: ChIP-seq (seedling)
- AT3G08870, Concanavalin A-like lectin protein kinase family protein: ChIP-seq (seedling)
- AT3G08880, plectin-like protein: ChIP-seq (seedling)
- AT3G10040, sequence-specific DNA binding transcription factor: ChIP-seq (seedling)
- OMR1 (AT3G10050), L-O-methylthreonine resistant 1: ChIP-seq (seedling)
- AT3G10060, FKBP-like peptidyl-prolyl cis-trans isomerase family protein: ChIP-seq (seedling)
- MEE67 (AT3G10110), Mitochondrial import inner membrane translocase subunit Tim17/Tim22/Tim23 family protein: ChIP-seq (seedling)
- KCS14 (AT3G10280), 3-ketoacyl-CoA synthase 14: ChIP-seq (seedling)
- AT3G10330, Cyclin-like family protein: ChIP-seq (seedling)
- AT3G10590, Duplicated homeodomain-like superfamily protein: ChIP-seq (seedling)
- GLY2 (AT3G10850), Metallo-hydrolase/oxidoreductase superfamily protein: ChIP-seq (seedling)
- FER2 (AT3G11050), ferritin 2: ChIP-seq (seedling)
- ATE2 (AT3G11240), arginine-tRNA protein transferase 2: ChIP-seq (seedling)
- AT3G12190, golgin family A protein: ChIP-seq (seedling)
- scpl16 (AT3G12220), serine carboxypeptidase-like 16: ChIP-seq (seedling)
- AT3G12420, Polynucleotidyl transferase, ribonuclease H-like superfamily protein: ChIP-seq (seedling)
- AT3G12950, Trypsin family protein: ChIP-seq (seedling)
- AT3G13070, CBS domain-containing protein / transporter associated domain-containing protein: ChIP-seq (seedling)
- ATSPO11-1 (AT3G13170), Spo11/DNA topoisomerase VI, subunit A protein: ChIP-seq (seedling)
- AT3G13229, kinesin-like protein (DUF868): ChIP-seq (seedling)
- MIR823 (AT3G13724), ncRNA: ChIP-seq (seedling)
- AT3G13857, uncharacterized protein: ChIP-seq (seedling)
- AT3G13910, hypothetical protein (DUF3511): ChIP-seq (seedling)
- AT3G14475, ncRNA: ChIP-seq (seedling)
- AT3G15140, Polynucleotidyl transferase, ribonuclease H-like superfamily protein: ChIP-seq (seedling)
- MFP1 (AT3G16000), MAR binding filament-like protein 1: ChIP-seq (seedling)
- AT3G16020, F-box associated ubiquitination effector protein: ChIP-seq (seedling)
- PSAH-1 (AT3G16140), photosystem I subunit H-1: ChIP-seq (seedling)
- AT3G17020, Adenine nucleotide alpha hydrolases-like superfamily protein: ChIP-seq (seedling)
- AT3G17430, Nucleotide-sugar transporter family protein: ChIP-seq (seedling)
- KRP6 (AT3G19150), KIP-related protein 6: ChIP-seq (seedling)
- UBC19 (AT3G20060), ubiquitin-conjugating enzyme19: ChIP-seq (seedling)
- CYP705A18 (AT3G20090), cytochrome P450, family 705, subfamily A, polypeptide 18: ChIP-seq (seedling)
- AT3G20790, NAD(P)-binding Rossmann-fold superfamily protein: ChIP-seq (seedling)

Regulon: TRB1 regulon
Regulator gene: AT1G49950, telomere repeat binding factor 1
